Uqcc5 (MGI:MGI:1913737)
GO-CAM causal activity model. Organism: Mus musculus.

Annotated activities:
- Uqcc5 has no recorded molecular function [GO_REF:0000015]
- Uqcc5 has no recorded biological process [GO_REF:0000015]
Other statements:
- Uqcc5 (located in mitochondrion) [PMID 18614015]